Curated chemical-gene interactions, Comparative Toxicogenomics Database
Organism: Rattus norvegicus

The compound results in increased expression of mRNA:
- Cd36, Fabp1, Ppara, Ucp2 (PMID 15910890)

Interactions in context:
- the compound affects the phosphorylation of and affects the activity of AKT1 protein (PMID 19345745)
- MAPK8 protein promotes the reaction [the compound affects the phosphorylation of and affects the activity of INSR protein] (PMID 19345745)
- the compound affects the phosphorylation of and affects the activity of INSR protein (PMID 19345745)
- [the compound binds to and results in increased activity of PPARA protein] which results in decreased activity of INSR protein (PMID 19345745)
- pyrazolanthrone inhibits the reaction [the compound affects the phosphorylation of and affects the activity of INSR protein] (PMID 19345745)
- SB 203580 inhibits the reaction [the compound affects the phosphorylation of and affects the activity of INSR protein] (PMID 19345745)
- the compound affects the phosphorylation of and affects the activity of MAPK1 protein (PMID 19345745)
- the compound affects the phosphorylation of and affects the activity of MAPK3 protein (PMID 19345745)
- the compound results in increased phosphorylation of and results in increased activity of MAPK8 protein (PMID 19345745)
- the compound binds to and results in increased activity of PPARA protein (PMID 15910890, 19345745)

Effects on cell and tissue processes:
- [Poly I-C results in increased cannabinoid biosynthetic process] which results in increased abundance of the compound, in Corpus Striatum (PMID 27317300)
- [Rotenone results in increased cannabinoid biosynthetic process] which results in increased abundance of the compound, in Corpus Striatum (PMID 27317300)
- [Methylazoxymethanol Acetate results in increased fatty acid derivative metabolic process] which results in decreased abundance of the compound, in Prefrontal Cortex (PMID 30496751)
- [Ethanol co-treated with the compound] results in increased microglial cell proliferation, in Hippocampus (PMID 30098312)
- the compound inhibits the reaction [Ethanol results in decreased microglial cell proliferation], in CA1 Region, Hippocampal (PMID 30098312)
- the compound results in decreased microglial cell proliferation, in CA3 Region, Hippocampal (PMID 30098312)

Compound: oleoylethanolamide (MeSH C488250)
